Characterised fungal biosynthetic genes: herqueinone (FunBGCs)

Organism: Penicillium herquei NRRL 1040

Genes, in cluster order
- phnD (AMP46754.1; 131 aa, +): EthD domain-containing protein PhnD

References: PMID 26978228